Terpenoid biosynthesis in Viridothelium virens (Speckled blister lichen) (Trypethelium virens)

Class: Secondary metabolite biosynthesis

Member: Prenyltransferase vviA, gene vviA, UniProt A0A6A6H402, EC 2.5.1.-
  (S,S)-drim-8-en-11-yl diphosphate + D-mannitol => sporulositol A + diphosphate [RHEA:82587] PMID:39310987
  Cofactors: Mg(2+)
  Location: Membrane; Multi-pass membrane protein
  Function: Prenyltransferase that exclusively uses vviB-synthesized drim-8-ene diphosphate (cyclo-farnesyl diphosphate) as the native prenyl donor to catalyze the prenylation of D-mannitol on C-3'-OH to produce sporulositol A (PubMed:39310987). Moreover, when the native substrate D-mannitol is replaced by other C6 saccharide polyols (D-sorbitol or D-galactitol), vviA is able to transfer drim-8-ene diphosphate to each C6 saccharide polyols with low yields, showing a broad substrate tolerance toward C6 saccharide polyols (PubMed:39310987). However, the C5 to C3 saccharide polyols such as C5 xylitol, C4 erythritol or C3 glycerol are not recognized by vviA (PubMed:39310987).
  Evidence for the pathway: experimental (PMID:39310987)
Member: Terpene cyclase vviB, gene vviB, UniProt A0A6A6H2E0, EC 4.2.3.-
  (2E,6E)-farnesyl diphosphate => (S,S)-drim-8-en-11-yl diphosphate [RHEA:80979] PMID:39310987
  Function: Terpene cyclase that cyclizes farnesyl diphosphate (FPP) to drim-8-ene diphosphate used by vviA as the native prenyl donor to catalyze the prenylation of D-mannitol on C-3'-OH to afford sporulositol A.
  Evidence for the pathway: experimental (PMID:39310987)
